Possible Homo sapiens genes, matched automatically to the figure's text: MICE, CCL5, IFNG, IGF1

Caption: Proposed mechanistic pathway linking protein undernutrition to impaired control of Leishmania infantum infection. A low-protein diet (1) directly induces colonic dysbiosis, characterized by a decrease in Bacteroidota and an increase in Desulfobacterota and Firmicutes (2). This altered bacteriome triggers a state of local intestinal inflammation and immune disruption (3), evidenced by elevated luminal levels of pro-inflammatory cytokines (TNF-α, IL-17A, CCL5) and secretory IgA (sIgA), alongside tissue downregulation of cytokine mRNAs (IFN-γ, IL-10, IL-12, IL-17A). The resulting intestinal barrier dysfunction and inflammatory milieu are hypothesized to disrupt gut-liver-spleen immune-endocrine communication (e.g., via IL-13 and IGF-1 pathways) (4). This systemic immune dysregulation (5) ultimately compromises the host’s ability to control parasite replication in secondary lymphoid organs, leading to a significantly increased splenic parasite burden in undernourished and infected (LPi) mice (6)
Paper: Protein undernutrition alters the colonic bacteriome, disrupts intestinal immune homeostasis, and impairs control of Leishmania infantum infection in a murine model of visceral leishmaniasis. Renata Azevedo, et al. Front Nutr. 2026 Jan 30;12(NA). PMC12900761, F7
Pathway figure: Proposed mechanistic pathway linking protein undernutrition to impaired control of Leishmania infantum infection
